EC 2.4.1.310: vancomycin aglycone glucosyltransferase (BRENDA)

Protein:
- Amycolatopsis orientalis, Amycolatopsis orientalis ATCC 19795 [Nakayama 2014]
- gtfB (P96559); Amycolatopsis orientalis, Amycolatopsis orientalis A82846 [Mulichak 2001, Losey 2001]

Natural substrates and products:
- UDP-alpha-D-glucose + vancomycin aglycone -> UDP + devancoaminyl vancomycin (the enzyme is involved in the biosynthesis of chloroeremomycin); Amycolatopsis orientalis, Amycolatopsis orientalis A82846 [Losey 2001]
- UDP-alpha-D-glucose + vancomycin aglycone -> UDP + devancoaminyl vancomycin (the enzyme is involved in the biosynthesis of the glycopeptide antibiotic chloroeremomycin); Amycolatopsis orientalis, Amycolatopsis orientalis A82846 [Mulichak 2001]

Substrates and products:
- study on reaction after modification of the vancomycin aglycon. Modification at the N-terminus amine of vancomycin aglycon is well tolerated, whereas C-terminus modification with removal of the acidic carboxylic acid results in a slower, less effective initial glycosylation; Amycolatopsis orientalis, Amycolatopsis orientalis ATCC 19795 [Nakayama 2014]
- UDP-alpha-D-glucose + teicoplanin aglycone -> UDP + ? (very low glucosylation activity); Amycolatopsis orientalis, Amycolatopsis orientalis A82846 [Losey 2001]
- UDP-alpha-D-glucose + vancomycin aglycone -> UDP + devancoaminyl vancomycin; Amycolatopsis orientalis, Amycolatopsis orientalis A82846, Amycolatopsis orientalis ATCC 19795 [Losey 2001, Nakayama 2014]
- UDP-alpha-D-glucose + vancomycin aglycone -> UDP + devancoaminyl vancomycin (the enzyme transfers the glucose residue from UDP-glucose to the 4-OH-PheGly4 residue of the vancomycin aglycone); Amycolatopsis orientalis, Amycolatopsis orientalis A82846 [Mulichak 2001]

Inhibitors (-):
- CHAPS; Amycolatopsis orientalis [Nakayama 2014]
- Triton X-100; Amycolatopsis orientalis [Nakayama 2014]
- Tween 20; Amycolatopsis orientalis [Nakayama 2014]
- vancomycin aglycone (severe substrate inhibition above 0.6 mM); Amycolatopsis orientalis [Losey 2001]

KM:
- 0.25 mM for vancomycin aglycone (pH 9, 37°C); Amycolatopsis orientalis [Losey 2001]
- 0.45 mM for UDP-alpha-D-glucose (mutant enzyme H125A, pH and temperature not specified in the publication); Amycolatopsis orientalis [Mulichak 2001]
- 1.1 mM for UDP-alpha-D-glucose (mutant enzyme D13A, pH and temperature not specified in the publication); Amycolatopsis orientalis [Mulichak 2001]
- 1.3 mM for UDP-alpha-D-glucose (pH 9, 37°C); Amycolatopsis orientalis [Losey 2001]
- 1.3 mM for UDP-alpha-D-glucose (wild-type enzyme, pH and temperature not specified in the publication); Amycolatopsis orientalis [Mulichak 2001]
- 3.3 mM for UDP-alpha-D-glucose (mutant enzyme D332A, pH and temperature not specified in the publication); Amycolatopsis orientalis [Mulichak 2001]

kcat:
- 0.0022 s-1 for UDP-alpha-D-glucose (mutant enzyme D332A, pH and temperature not specified in the publication); Amycolatopsis orientalis [Mulichak 2001]
- 0.043 s-1 for UDP-alpha-D-glucose (mutant enzyme D13A, pH and temperature not specified in the publication); Amycolatopsis orientalis [Mulichak 2001]
- 0.283 s-1 for UDP-alpha-D-glucose (pH 9, 37°C); Amycolatopsis orientalis [Losey 2001]
- 0.283 s-1 for vancomycin aglycone (pH 9, 37°C); Amycolatopsis orientalis [Losey 2001]
- 0.55 s-1 for UDP-alpha-D-glucose (wild-type enzyme, pH and temperature not specified in the publication); Amycolatopsis orientalis [Mulichak 2001]
- 0.72 s-1 for UDP-alpha-D-glucose (mutant enzyme H125A, pH and temperature not specified in the publication); Amycolatopsis orientalis [Mulichak 2001]

kcat/KM:
- 0.00067 mM-1 s-1 for UDP-alpha-D-glucose (mutant enzyme D332A, pH and temperature not specified in the publication); Amycolatopsis orientalis [Mulichak 2001]
- 0.039 mM-1 s-1 for UDP-alpha-D-glucose (mutant enzyme D13A, pH and temperature not specified in the publication); Amycolatopsis orientalis [Mulichak 2001]
- 0.42 mM-1 s-1 for UDP-alpha-D-glucose (wild-type enzyme, pH and temperature not specified in the publication); Amycolatopsis orientalis [Mulichak 2001]
- 0.88 mM-1 s-1 for vancomycin aglycone (pH 9, 37°C); Amycolatopsis orientalis [Losey 2001]
- 1.6 mM-1 s-1 for UDP-alpha-D-glucose (mutant enzyme H125A, pH and temperature not specified in the publication); Amycolatopsis orientalis [Mulichak 2001]
- 4.6 mM-1 s-1 for UDP-alpha-D-glucose (pH 9, 37°C); Amycolatopsis orientalis [Losey 2001]

Function:
- physiological function (the enzyme is involved in the biosynthesis of chloroeremomycin); Amycolatopsis orientalis [Losey 2001]

Variants:
- D13A (kcat/Km is 9.2% compared to the wild-type value); Amycolatopsis orientalis [Mulichak 2001]
- D332A (kcat/Km is 0.16% compared to the wild-type value); Amycolatopsis orientalis [Mulichak 2001]
- H125A (kcat/Km is 3.8fold higher than the wild-type value); Amycolatopsis orientalis [Mulichak 2001]

Subunits:
- x * 44000, C-terminal His6-tagged version of GtfB, SDS-PAGE; Amycolatopsis orientalis [Losey 2001]

Molecular weight:
- 44000 Da (x * 44000, C-terminal His6-tagged version of GtfB, SDS-PAGE); Amycolatopsis orientalis [Losey 2001]

pH optimum:
- 9 (assay at); Amycolatopsis orientalis [Losey 2001]

Temperature optimum:
- 37 °C (assay at); Amycolatopsis orientalis [Losey 2001]

Organic solvents:
- DMSO (up to 10% v/v, tolerated); Amycolatopsis orientalis [Nakayama 2014]

Crystal structure:
- hanging drop vapor diffusion method, 1.8 resolution; Amycolatopsis orientalis [Mulichak 2001]

Cloning:
- expression in Escherichia coli; Amycolatopsis orientalis [Nakayama 2014]
- expression in Escherichia coli as a hexahistidine-tagged protein; Amycolatopsis orientalis [Losey 2001]

Application:
- synthesis (in vitro sequential glycosylations of the vancomycin aglycon catalyzed by the glycosyltransferases GtfE and GtfD and total synthesis of vancomycin and derivatives. For GtfE, presence of reductant tris(2-carboxyethyl)phosphine (TCEP, 2 mM) is crucial); Amycolatopsis orientalis [Nakayama 2014]

Names used:
- GtfB; Amycolatopsis orientalis [Mulichak 2001, Losey 2001]
- GtfE; Amycolatopsis orientalis [Nakayama 2014]

References:
[Mulichak 2001] Mulichak, A.M.; Losey, H.C.; Walsh, C.T.; Garavito, R.M. Structure of the UDP-glucosyltransferase GtfB that modifies the heptapeptide aglycone in the biosynthesis of vancomycin group antibiotics (2001), Structure, 9, 547-557.
[Losey 2001] Losey, H.C.; Peczuh, M.W.; Chen, Z.; Eggert, U.S.; Dong, S.D.; Pelczer, I.; Kahne, D.; Walsh, C.T. Tandem action of glycosyltransferases in the maturation of vancomycin and teicoplanin aglycones: novel glycopeptides (2001), Biochemistry, 40, 4745-4755.
[Nakayama 2014] Nakayama, A.; Okano, A.; Feng, Y.; Collins, J.C.; Collins, K.C.; Walsh, C.T.; Boger, D.L. Enzymatic glycosylation of vancomycin aglycon: completion of a total synthesis of vancomycin and N- and C-terminus substituent effects of the aglycon substrate (2014), Org. Lett., 16, 3572-3575.